Novel intracellular components of RIG-I-like receptor pathway
Homo sapiens pathway, WikiPathways WP3865
Classified as: signaling pathway; signaling pathway in the innate immune response; viral infectious disease

Viral pathogen RNA are recognized by host helicases called RIG-I-like receptors (RLRs) that include DDX58 (RIG-I), DHX58 (LGP2), IFIH1 (MDA5), SNW1, and DDX17. These RLR proteins then go on to initiate signaling pathways, triggering the innate antiviral response via production of type I interferons and inflammatory cytokines. RLR pathway genes are characterized by rapid evolution, viral protein interactions, limited sets of protein domains, specific TF regulation, and densely connected interaction networks. The study by van der Lee et al. (2015) identfied novel components, DDX17 and SNW1, for the RIG-I pathway. 

Proteins on this pathway have targeted assays available via the CPTAC Assay Portal

Steps of the pathway:
- Viral RNA -> DDX17
- DDX17 -| PIN1
- PIN1 -| IRF3
- ISG15 -> DDX17
- DDX3Y:DDX3X complex is linked to IKBKE:TBK1:IKBKG complex
- IKBKE:TBK1:IKBKG complex -> IRF3:IRF7 complex (+p)
- IRF3:IRF7 complex is linked to IRF3:IRF7 complex
- IRF3:IRF7 complex -> [Ub-mediated proteolysis] (dashed line)
- IRF3:IRF7 complex drives transcription or translation of (IFNG, IFNA1, IFNB1, IFNE, IFNK)
- SIKE1 is linked to IKBKE:TBK1:IKBKG complex
- OTUD5 -| TRAF3 (-u)
- TRAF3 is linked to TANK:AZI2:TBKBP1 complex
- TRAF3 is linked to TRADD
- TANK:AZI2:TBKBP1 complex is linked to IKBKE:TBK1:IKBKG complex
- TRADD is linked to TANK:AZI2:TBKBP1 complex
- TRADD is linked to MAVS
- TRADD is linked to FADD:RIPK1 complex
- MAVS is linked to TRAF3
- MAVS is linked to TRAF2
- MAVS is linked to TMEM173 (STING1)
- TRAF2 -> MAP3K7
- MAP3K7 -> NFKB1:RELA complex (dashed line)
- MAP3K7 -> MAPK14:MAPK13:MAPK12:MAPK11 complex (dashed line)
- MAP3K7 -> [MAPK signaling] (dashed line)
- NFKB1:RELA complex is linked to NFKB1:RELA complex
- NFKB1:RELA complex drives transcription or translation of (CXCL8, TNFA, CXCL12, CXCL10)
- FADD:RIPK1 complex -> CASP8:CASP10 complex
- CASP8:CASP10 complex -> IKBKG:CHUK:IKBKB complex (dashed line)
- CASP8:CASP10 complex -> [Apoptosis] (dashed line)
- IKBKG:CHUK:IKBKB complex -> NFKBIA:NFKBIB complex (+p)
- NFKBIA:NFKBIB complex -> [Ub-mediated proteolysis] (dashed line)
- NFKBIA:NFKBIB complex -| NFKB1:RELA complex
- CYLD -| DDX58 (RIGI) (-u)
- DDX58 (RIGI) -> MAVS (inhibited by ATG5:ATG12 complex)
- DDX58 (RIGI) -> [Ub-mediated proteolysis] (dashed line)
- ATG5:ATG12 complex is linked to MAVS
- TRIM25 -> DDX58 (RIGI) (+u)
- ISG15 is linked to DDX58 (RIGI)
- Short dsRNA -> DDX58 (RIGI)
- Viral RNA -> SNW1
- SNW1 -> IKBKG
- 5'ppp-RNA -> DDX58 (RIGI)
- DHX58 -| DDX58 (RIGI)
- DHX58 -> IFIH1
- IFIH1 -> MAVS
- IFIH1 -> [Ub-mediated proteolysis] (dashed line)
- RNF125 -| DDX58 (RIGI) (+u)
- RNF125 -| IFIH1 (+u)
- NLRX1 [mitochondria] -| MAVS
- Long dsRNA -> IFIH1
- DAK (TKFC) -| IFIH1
- TRAF6 is linked to MAVS
- TRAF6 -> MAP3K1
- MAP3K1 -> NFKB1:RELA complex (dashed line)
- MAP3K1 -> MAPK14:MAPK13:MAPK12:MAPK11 complex (dashed line)
- MAP3K1 -> MAPK8:MAPK10:MAPK9 complex (dashed line)
- MAP3K1 -> [MAPK signaling] (dashed line)

Gene products (60): MAPK8, MAPK14, MAPK13, MAPK12, MAPK11, DDX17, DDX3Y, STING1, CYLD, CXCL8, RIGI, ISG15, TRIM25, ATG5, ATG12, NLRX1, MAVS, DHX58, RNF125, IFIH1, TKFC, OTUD5, TRAF3, TRADD, TANK, AZI2, TBKBP1, FADD, RIPK1, SIKE1, IKBKE, TBK1, IKBKG, CASP8, CASP10, DDX3X, PIN1, IRF3, IRF7, CHUK, IKBKB, NFKBIA, NFKBIB, NFKB1, RELA, MAPK10, MAPK9, MAP3K7, MAP3K1, TRAF2, TRAF6, IFNG, IFNA1, IFNB1, IFNE, IFNK, TNF, CXCL12, CXCL10, SNW1

Linked pathways: Ub-mediated proteolysis; Apoptosis; MAPK signaling
Diagram labels: Type I interferon; Viral pathogens; Inflammatory cytokines; Nucleus
References:
- van der Lee R et al. (2015) Integrative Genomics-Based Discovery of Novel Regulators of the Innate Antiviral Response. PLoS Comput Biol. PMID 26485378